a cis,cis-delta9,27-3-oxo-C46:2-[acp] (cpd28440) in ModelSEED biochemistry

formula C60H110N3O10PR2S, charge 0; SMILES *[NH2+][C@@H](COP(=O)([O-])OCC(C)(C)[C@@H](O)C(=O)NCCC(=O)NCCSC(=O)CC(=O)CCCCC/C=C\CCCCCCCCCCCCCCCC/C=C\CCCCCCCCCCCCCCCCCC)C(*)=O

Synonyms: cis-cis-D9-27-3-oxo-C46-2-ACPs

MetaCyc cis-cis-D9-27-3-oxo-C46-2-ACPs

Formed in:
- Malonyl-acyl-carrierprotein- + a cis,cis-delta7,25-C44:2-[acp] <=> CO2 + Holo-ACP-Synthases + a cis,cis-delta9,27-3-oxo-C46:2-[acp] (rxn26678, EC 2.3.1.179)
- Malonyl-acyl-carrierprotein- + a cis,cis-delta7,25-C44:2-[acp] <=> CO2 + ACP + a cis,cis-delta9,27-3-oxo-C46:2-[acp] (rxn45828)
Consumed in:
- NADPH + H+ + a cis,cis-delta9,27-3-oxo-C46:2-[acp] <=> NADP + a cis,cis-delta9,27-3-hydroxyC46:2-[acp] (rxn26685, EC 1.1.1.100)